Ligand: VU0255035
Type: synthetic organic

Targets:
1. M1 receptor [CHRM1] (antagonist, selective; pKi 7.8; human; PMID 19407080)
2. M2 receptor [CHRM2] (antagonist, non-selective; pKi 6.2; human; PMID 19407080)
3. M3 receptor [CHRM3] (antagonist; pKi 6.1; human; PMID 19407080)
4. M4 receptor [CHRM4] (antagonist; pKi 5.9; human; PMID 19407080)
5. M5 receptor [CHRM5] (antagonist; pKi 5.6; human; PMID 19407080)